SynGO synapse annotation of Adgrl3
Organism: Mus musculus
Type: Gene Ontology causal activity model
Rationale: The authors describe the function of Latrophilin-3 in Schaffer collateral synapses in CA1 neurons using a Latrophilin-3 knockout (KO) mice. In KO mice, reductions were found in vitro in excitatory synapse density and mEPSC frequency (but not inhibitory synapse density or mIPSCs) in hippocampal cultured neurons (Fig. 1c-i; Fig. 2c, d) and in vivo in spine density of CA1 neurons in Stratum oriens and S. radiatum, but not S. lacunosum-moleculare (which expresses Latrophilin-2) of hippocampal slices (Fig. 4c-e). In accordance, mEPSC frequency and Schaffer Collateral AMPAR-specific EPSCs (but not mIPSC or Perforant Path AMPAR-specific EPSCs) were reduced (Fig 4f-m). Then the authors describe that Latrophilin-3 requires simultaneous binding with FLRT3 and teneurin-2 for its function. Reduced spine density in vitro, and reduced mEPSC frequency and AMPAR EPSCs were rescued in vitro (Fig. 2c,d) and in vivo (Fig. 5c,d) using overexpression of WT Latrophilin-3 or a mutant with abolished autoproteolysis, but not of mutants with abolished FLRT (Latrophilin-3 with mutant Olfactomedin-like domain) or teneurin (Latrophilin-3 mutant without Lectin-like domain) interaction. WT Latrophilin-3, with its FLRT and teneurin interaction domains, was necessary for maintaining synapse formation of ipsi- and contralateral Schaffer-collateral synapses (Fig. 6b,c,d). Lastly, the authors show that teneurin-2 and FLRT3 elicit post-synapse formation in co-cultured neurons only when expressed together in HEK293T cells (Fig. 7). Latrophilin-3 in HEK293T cells induces presynaptic excitatory specialization in co-cultured neurons (Fig. S9a-c).. Experimental description: Suppl. methods: Primary hippocampal cultures. Hippocampi were dissected from P0 mice.

Annotated activities:
1. activity of Adgrl3 [PMID 30792275]
   part of: synapse assembly (occurs in glutamatergic synapse (part of hippocampal formation)) [PMID 30792275]

2. activity of Adgrl3 [PMID 30792275]
   part of: synapse assembly (occurs in Schaffer collateral - CA1 synapse) [PMID 30792275]

Gene products: Adgrl3